superpathway of pentose and pentitol degradation

Organisms with evidence: Escherichia coli str. K-12 substr. MG1655, Escherichia coli B, Klebsiella aerogenes, Mycolicibacterium smegmatis, Escherichia coli C, Arabidopsis thaliana, Saccharolobus solfataricus, Caulobacter vibrioides CB15, Haloferax volcanii, Saccharolobus solfataricus P2, Azospirillum brasilense, Saccharomyces cerevisiae, Pyrococcus furiosus DSM 3638, Mycobacterium tuberculosis H37Rv, Homo sapiens, Aspergillus niger, Trichoderma reesei, Mesocricetus auratus, Pseudomonas aeruginosa PAO1, Acinetobacter baylyi ADP1, Saccharomyces cerevisiae S288C, Aspergillus oryzae, Morganella morganii, Bacillus subtilis subsp. subtilis str. 168, Pseudomonas fluorescens, Bos taurus, Heyndrickxia coagulans 36D1
Source: MetaCyc
The source copy stores no step order; order and directions below are inferred from shared metabolites.

Steps:
1. D-arabinofuranose <=> D-arabinopyranose (RXN-14807; spontaneous)
2. D-arabinopyranose <=> D-ribulose (EC 5.3.1.3; DARABISOM-RXN)
   enzyme: D-arabinose isomerase, gene not recorded (protein L-fucose isomerase monomer); activated by Co2+ (allosteric), Mn2+ (allosteric); inhibited by ribitol, Cd2+, L-arabinitol, galactitol
   enzyme: D-arabinose isomerase [Escherichia coli], encoded by fucI (b2802); cofactors: Mn2+; inhibited by Cd2+, L-arabinitol, galactitol, ribitol; located in cytosol
   enzyme: D-arabinose isomerase [Escherichia coli], encoded by fucI
3. ribitol + NAD+ <=> D-ribulose + NADH + H+ (EC 1.1.1.56; RIBITOL-2-DEHYDROGENASE-RXN)
   enzyme: ribitol dehydrogenase, gene not recorded
   enzyme: ribitol dehydrogenase [Enterobacter aerogenes], encoded by rbtD (P00335); inhibited by L-dithiothreitol (competitive), 2-mercaptoethanol (competitive), p-chloromercuribenzoate, Hg2+, diethyldithiocarbamate, o-phenanthroline
   enzyme: ribitol dehydrogenase [Mycobacterium smegmatis], encoded by eltD (MSMEG_3265)
   enzyme: ribitol dehydrogenase [Escherichia coli], encoded by rtlA
   enzyme: ribitol dehydrogenase [Arabidopsis thaliana], encoded by SDH; located in cytosol
4. D-ribulose + ATP => D-ribulose 1-phosphate + ADP + H+ (EC 2.7.1.51; DARABKIN-RXN)
   enzyme: D-ribulokinase [Escherichia coli], encoded by fucK (b2803); cofactors: Mg2+; located in cytosol
   follows step 2
5. D-ribulose 1-phosphate => glycolaldehyde + glycerone phosphate (EC 4.1.2.17; DARABALDOL-RXN)
   enzyme: D-ribulose-phosphate aldolase [Escherichia coli], encoded by fucA (b2800); cofactors: Zn2+; inhibited by phosphoglycolohydroxamate; located in cytosol
6. D-arabinofuranose + NADP+ => D-arabinono-1,4-lactone + NADPH + H+ (EC 1.1.1.427; RXN-8776)
   enzyme: D-arabinose 1-dehydrogenase [Sulfolobus solfataricus], encoded by araDH (SSO1300); cofactors: Zn2+
7. D-arabinono-1,4-lactone + H2O => D-arabinonate + H+ (EC 3.1.1.30; D-ARABINONOLACTONASE-RXN)
   no enzyme is linked to this step in the database
8. D-arabinonate => H2O + 2-dehydro-3-deoxy-D-arabinonate (EC 4.2.1.5; ARABINONATE-DEHYDRATASE-RXN)
   enzyme: D-arabinonate dehydratase [Sulfolobus solfataricus], encoded by araD (SSO3124); cofactors: Mg2+
9. D-xylopyranose + NADP+ => D-xylono-1,4-lactone + NADPH + H+ (EC 1.1.1.424; RXN-21503)
   enzyme: D-xylose dehydrogenase (D-xylono-1,4-lactone-forming), gene not recorded
10. D-xylono-1,4-lactone + H2O => D-xylonate + H+ (EC 3.1.1.68; RXN-19753)
   enzyme: D-xylono-1,4-lactonase, gene not recorded
11. D-xylopyranose + NAD(P)+ => D-xylono-1,5-lactone + NAD(P)H + H+ (EC 1.1.1.359; RXN-14641)
   enzyme: xylose dehydrogenase [Sulfolobus solfataricus], encoded by gdh (O93715)
12. D-xylono-1,5-lactone + H2O => D-xylonate + H+ (EC 3.1.1.110; RXN-12246)
   enzyme: xylono-1,5-lactonase [Caulobacter crescentus], encoded by xylC (A0A0H3C6P8)
   enzyme: xylono-1,5-lactonase [Haloferax volcanii], encoded by xylC (HVO_B0030)
13. D-xylonate => H2O + 2-dehydro-3-deoxy-D-arabinonate (EC 4.2.1.82; XYLONATE-DEHYDRATASE-RXN)
   enzyme: D-xylonate dehydratase [Escherichia coli], encoded by yagF (b0269); located in cytosol
   enzyme: D-xylonate dehydratase [Haloferax volcanii], encoded by xad (HVO_B0038A)
   enzyme: D-xylonate dehydratase [Escherichia coli], encoded by yjhG (b4297); activated by Mn2+, Mg2+; located in cytosol
   enzyme: xylonate dehydratase [Caulobacter crescentus], encoded by xylD (A0A0H3C6H6); cofactors: Mg2+, a [FeS] iron-sulfur cluster
   enzyme: D-xylonate dehydratase [Sulfolobus solfataricus], encoded by SSO26655 (Q97VG1)
   follows step 10
14. 2-dehydro-3-deoxy-D-arabinonate <=> glycolaldehyde + pyruvate (EC 4.1.2.28; 4.1.2.28-RXN)
   enzyme: 2-dehydro-3-deoxy-D-pentonate aldolase [Escherichia coli], encoded by yagE (b0268), yjhH (b4298); located in cytosol
   enzyme: 2-dehydro-3-deoxy-D-arabinonate aldolase [Sulfolobus solfataricus], encoded by SSO224174 (O54288)
   follows step 8
15. α-L-arabinopyranose + NAD(P)+ => L-arabinono-1,4-lactone + NAD(P)H + H+ (EC 1.1.1.376; RXN-8774)
   enzyme: L-arabinose dehydrogenase [Azospirillum brasilense], encoded by araA
   enzyme: L-arabinose dehydrogenase [Sulfolobus solfataricus], encoded by gdh (O93715)
16. H2O + L-arabinono-1,4-lactone => H+ + L-arabinonate (EC 3.1.1.15; L-ARABINONOLACTONASE-RXN)
   enzyme: L-arabinolactonase, gene not recorded
   enzyme: L-arabinonono-1,4-lactonase [Azospirillum brasilense], encoded by araB
17. L-arabinonate => H2O + 2-dehydro-3-deoxy-L-arabinonate (EC 4.2.1.25; L-ARABINONATE-DEHYDRATASE-RXN)
   enzyme: L-arabonate dehydratase, gene not recorded (protein L-arabonate dehydratase subunit); cofactors: Mg2+
   enzyme: L-arabinonate dehydratase [Sulfolobus solfataricus], encoded by SSO26655 (Q97VG1)
   enzyme: L-arabonate dehydratase [Azospirillum brasilense], encoded by araC
18. 2-dehydro-3-deoxy-L-arabinonate <=> glycolaldehyde + pyruvate (EC 4.1.2.18; 4.1.2.18-RXN)
   enzyme: 2-dehydro-3-deoxy-L-arabinonate aldolase [Sulfolobus solfataricus], encoded by SSO224174 (O54288)
19. glycolaldehyde + H2O + NAD+ => glycolate + NADH + 2 H+ (EC 1.2.1.21; GLYCOLALD-DEHYDROG-RXN)
   enzyme: glycolaldehyde dehydrogenase [Escherichia coli], encoded by aldA (b1415); inhibited by Zn2+, glycolaldehyde; located in cytosol
   follows step 5, 14
20. glycolaldehyde + an oxidized unknown electron carrier => glycolate + a reduced unknown electron carrier + H+ (EC 1.2.99.-; RXN-14642)
   enzyme: glycolaldehyde oxidoreductase [Sulfolobus solfataricus], encoded by SSO2637 (Q97VI6) + SSO2636 (Q97VI7) + SSO2639 (Q97VI4)
   follows step 5, 14, 18
21. glycolate + NAD+ <=> H+ + NADH + glyoxylate (EC 1.1.1.26; GLYCOLATE-REDUCTASE-RXN)
   enzyme: glyoxylate reductase [Saccharomyces cerevisiae], encoded by GOR1 (YNL274C)
   enzyme: glyoxylate reductase [Pyrococcus furiosus], encoded by gyaR (PF0319)
   enzyme: glycolate dehydrogenase [Sulfolobus solfataricus], encoded by SSO3187 (Q97U35)
   follows step 19
22. acetyl-CoA + H2O + glyoxylate => H+ + (S)-malate + coenzyme A (EC 2.3.3.9; MALSYN-RXN)
   enzyme: malate synthase A [Escherichia coli], encoded by aceB (b4014); cofactors: Mg2+; inhibited by pyruvate (competitive), oxalate (competitive); located in cytosol
   enzyme: malate synthase, gene not recorded
   enzyme: Malate synthase G GlcB [Mycobacterium tuberculosis], encoded by glcB (Rv1837c); located in inner membrane (sensu Actinobacteria), cytosol, cell wall (sensu Actinobacteria), extracellular space
   enzyme: malate synthase [Sulfolobus solfataricus], encoded by SSO1334 (Q97YI7)
   enzyme: malate synthase G [Escherichia coli], encoded by glcB (b2976); cofactors: Mg2+; inhibited by pyruvate, glycolate (competitive), oxalate (competitive); located in cytosol
   enzyme: malate synthase [Mycobacterium tuberculosis], encoded by glcB (Rv1837c); cofactors: Mn2+, Mg2+; inhibited by 3-bromopyruvate, (S)-malate, oxalate, phosphoenolpyruvate; located in inner membrane (sensu Actinobacteria), cytosol, cell wall (sensu Actinobacteria), extracellular space
   enzyme: malate synthase [Arabidopsis thaliana], encoded by MLS (At5g03860)
   enzyme: malate synthase [Saccharomyces cerevisiae], encoded by DAL7 (YIR031C), MLS1 (YNL117W)
   enzyme: malate synthase [Homo sapiens], encoded by CLYBL (Q8N0X4); cofactors: Mg2+
23. D-xylose + NADPH + H+ => xylitol + NADP+ (EC 1.1.1.431; RXN-8773)
   enzyme: D-xylose reductase [Aspergillus niger], encoded by xyrA (An01g03740)
   enzyme: D-xylose reductase [Trichoderma reesei], encoded by xyl1 (Q876L8)
24. xylitol + NADP+ <=> L-xylulose + NADPH + H+ (EC 1.1.1.10; L-XYLULOSE-REDUCTASE-RXN)
   enzyme: L-xylulose reductase [Mesocricetus auratus], encoded by DCXR (Q91XV4)
   enzyme: L-xylulose reductase, gene not recorded (protein L-xylulose reductase subunit); inhibited by NADP+ (competitive), NADPH (competitive), L-xylulose
   enzyme: L-xylulose reductase [Trichoderma reesei], encoded by lxr3 (TRIREDRAFT_60033)
   enzyme: xylitol dehydrogenase [Aspergillus niger], encoded by lxrA
25. β-L-lyxopyranose <=> L-xylulose (EC 5.1.3.-; LYXISOM-RXN)
   enzyme: L-lyxose isomerase [Escherichia coli], encoded by rhaA (b3903); located in cytosol
26. L-xylulose + ATP => H+ + L-xylulose 5-phosphate + ADP (EC 2.7.1.53; LYXK-RXN)
   enzyme: L-xylulose kinase [Escherichia coli], encoded by lyxK (b3580); cofactors: Mg2+; activated by glutathione; inhibited by ATP; located in cytosol
   follows step 24
27. L-xylulose 5-phosphate => L-ribulose 5-phosphate (EC 5.1.3.22; LXULRU5P-RXN)
   enzyme: L-ribulose-5-phosphate 3-epimerase [Escherichia coli], encoded by ulaE (b4197); located in cytosol
28. β-L-arabinopyranose <=> L-ribulose (EC 5.3.1.4; ARABISOM-RXN)
   enzyme: L-arabinose isomerase [Escherichia coli], encoded by araA (b0062); cofactors: Mn2+; inhibited by L-arabinitol (competitive), ribitol (competitive); located in cytosol
29. L-ribulose + ATP => H+ + L-ribulose 5-phosphate + ADP (EC 2.7.1.16; RXN0-5116)
   enzyme: ribulokinase [Escherichia coli], encoded by araB (b0063); located in cytosol
30. L-ribulose 5-phosphate <=> D-xylulose 5-phosphate (EC 5.1.3.4; RIBULPEPIM-RXN)
   enzyme: L-ribulose-5-phosphate 4-epimerase [Escherichia coli], encoded by araD (b0061); cofactors: Zn2+; located in cytosol
   enzyme: L-ribulose-5-phosphate 4-epimerase [Escherichia coli], encoded by sgbE (b3583), ulaF (b4198); located in cytosol
   follows step 27
31. 2-dehydro-3-deoxy-L-arabinonate => H2O + 2,5-dioxopentanoate (EC 4.2.1.43; 4.2.1.43-RXN)
   enzyme: 2-keto-3-deoxy-L-lyxonate dehydratase [Pseudomonas aeruginosa], encoded by PA2216
   enzyme: L-2-keto-3-deoxyarabonate dehydratase, gene not recorded (protein L-2-keto-3-deoxyarabonate dehydratase subunit)
   enzyme: 2-dehydro-3-deoxy-L-arabinonate dehydratase [Azospirillum brasilense], encoded by araD
   follows step 17
32. 2-dehydro-3-deoxy-D-arabinonate => 2,5-dioxopentanoate + H2O (EC 4.2.1.141; RXN-8777)
   enzyme: 2-keto-3-deoxyxylonate dehydratase [Haloferax volcanii], encoded by HVO_B0027
   enzyme: 2-keto-3-deoxy-D-arabinonate dehydratase [Sulfolobus solfataricus], encoded by kdaD (SSO3118)
   enzyme: 2-dehydro-3-deoxy-D-arabinonate dehydratase [Caulobacter crescentus], encoded by xylX (A0A0H3C4T2)
   follows step 8, 13
33. 2,5-dioxopentanoate + H2O + NAD(P)+ => 2-oxoglutarate + NAD(P)H + 2 H+ (EC 1.2.1.26; RXN-8775)
   enzyme: 2-ketoglutarate semialdehyde dehydrogenase [Pseudomonas aeruginosa], encoded by PA2217
   enzyme: alpha-ketoglutarate semialdehyde dehydrogenase [Azospirillum brasilense], encoded by araE
   follows step 31
34. 2,5-dioxopentanoate + H2O + NADP+ => 2-oxoglutarate + NADPH + 2 H+ (EC 1.2.1.26; 25-DIOXOVALERATE-DEHYDROGENASE-RXN)
   enzyme: α-ketoglutarate semialdehyde dehydrogenase [Haloferax volcanii], encoded by HVO_B0039
   enzyme: 2,5-dioxovalerate dehydrogenase [Caulobacter crescentus], encoded by xylA (A0A0H3C801)
   enzyme: 2,5-dioxopentanoate dehydrogenase [Sulfolobus solfataricus], encoded by dopDH (SSO3117)
   enzyme: α-ketoglutaric semialdehyde dehydrogenase, encoded by lhpG (Q88NF5)
   enzyme: α-ketoglutarate semialdehyde dehydrogenase [Acinetobacter sp. ADP1], encoded by ACIAD0131
   follows step 31, 32
35. L-xylulose + NADH + H+ <=> L-arabinitol + NAD+ (EC 1.1.1.12; L-ARABINITOL-4-DEHYDROGENASE-RXN)
   enzyme: L-arabinitol 4-dehydrogenase [Trichoderma reesei], encoded by lad1 (Q96V44)
   enzyme: L-arabitol dehydrogenase [Aspergillus niger], encoded by ladA (An01g10920)
   enzyme: L-arabitol dehydrogenase [Mycobacterium smegmatis], encoded by eltD (MSMEG_3265)
   follows step 25, 24
36. L-arabinitol + NADP+ <=> L-arabinose + NADPH + H+ (EC 1.1.1.21; RXN-8772)
   enzyme: L-arabinose reductase [Aspergillus niger], encoded by larA (A2QBD7)
   enzyme: L-arabinose reductase [Trichoderma reesei], encoded by xyl1 (Q876L8)
37. D-ribulose + ATP => H+ + ADP + D-ribulose 5-phosphate (EC 2.7.1.47; D-RIBULOKIN-RXN)
   enzyme: D-ribulokinase, gene not recorded (protein DarK); cofactors: Mg2+
   enzyme: D-ribulokinase [Saccharomyces cerevisiae], encoded by YDR109C
   enzyme: D-ribulokinase [Homo sapiens], encoded by FGGY (Q96C11)
   enzyme: D-ribulokinase, gene not recorded (protein D-ribulokinase subunit)
   enzyme: D-ribulokinase [Escherichia coli], encoded by darK, rtlB
   enzyme: D-ribulokinase [Enterobacter aerogenes], encoded by rbtK
   follows step 2, 3
38. xylitol + NAD+ <=> D-xylulose + NADH + H+ (EC 1.1.1.9; D-XYLULOSE-REDUCTASE-RXN)
   enzyme: NAD-dependent xylitol dehydrogenase, gene not recorded; activated by L-cysteine; inhibited by p-chloromercuribenzoate
   enzyme: NAD-xylitol dehydrogenase [Trichoderma reesei], encoded by xdh1 (Q876R2)
   enzyme: xylitol dehydrogenase, gene not recorded (protein sorbitol dehydrogenase subunit)
   enzyme: xylitol dehydrogenase [Mycobacterium smegmatis], encoded by eltD (MSMEG_3265)
   enzyme: D-xylitol dehydrogenase, gene not recorded (protein sorbitol dehydrogenase subunit)
   enzyme: NAD+-dependent xylitol dehydrogenase [Aspergillus oryzae], encoded by xdhA (AO090038000631)
   enzyme: xylitol dehydrogenase [Morganella morganii], encoded by Q59545
   enzyme: D-xylitol dehydrogenase [Bacillus subtilis], encoded by gutB (BSU06150); cofactors: Zn2+
   follows step 23
39. D-arabinitol + NAD+ <=> D-xylulose + NADH + H+ (EC 1.1.1.11; D-ARABINITOL-4-DEHYDROGENASE-RXN)
   enzyme: D-arabitol dehydrogenase, gene not recorded
   enzyme: D-arabitol 4-dehydrogenase, gene not recorded
   enzyme: D-arabinitol 4-dehydrogenase [Enterobacter aerogenes], encoded by dalD
   enzyme: D-arabinitol 4-dehydrogenase [Escherichia coli], encoded by atlA
   enzyme: D-arabinitol 4-dehydrogenase [Pseudomonas fluorescens], encoded by mtlD
40. D-xylulose + ATP => H+ + D-xylulose 5-phosphate + ADP (EC 2.7.1.17; XYLULOKIN-RXN)
   enzyme: xyulokinase, gene not recorded
   enzyme: xylulokinase [Escherichia coli], encoded by xylB (b3564); cofactors: Mg2+; inhibited by adenylyl-imidodiphosphate (competitive), 5-fluoro-xylulose (competitive); located in cytosol
   enzyme: xylulose kinase, gene not recorded
   enzyme: D-xyulokinase, gene not recorded
   enzyme: D-xylulokinase, gene not recorded
   enzyme: D-xylulokinase [Bos taurus], encoded by XYLB (Q3SYZ6); inhibited by cyclic-AMP (competitive), AMP (competitive), ADP (competitive)
   enzyme: D-xylulose kinase [Aspergillus niger], encoded by xkiA (Q8X167); inhibited by AMP, ADP
   enzyme: D-xyulokinase [Enterobacter aerogenes], encoded by dalK
   enzyme: D-xyulokinase [Escherichia coli], encoded by atlB
   enzyme: D-xyulokinase [Pseudomonas fluorescens], encoded by mtlY
   follows step 38
41. α-D-xylopyranose <=> α-D-xylulofuranose (EC 5.3.1.5; XYLISOM-RXN)
   enzyme: xylose isomerase [Escherichia coli], encoded by xylA (b3565); cofactors: Mg2+, Mn2+; activated by Co2+; located in cytosol
   enzyme: xylose isomerase [Heyndrickxia coagulans 36D1], encoded by xylA (G2TH70)
42. L-arabinofuranose <=> L-arabinopyranose (RXN-14809; spontaneous)

Genes (78): fucI, rbtD, eltD, rtlA, SDH, fucK, fucA, araDH, araD, gdh, xylC, yagF, xad, yjhG, xylD, SSO26655, yagE, SSO224174, yjhH, araA, araB, araC, aldA, SSO2637, SSO2636, SSO2639, GOR1, gyaR, SSO3187, aceB, glcB, SSO1334, MLS, DAL7, MLS1, CLYBL, xyrA, xyl1, DCXR, lxr3, lxrA, rhaA, lyxK, ulaE, sgbE, ulaF, PA2216, HVO_B0027, kdaD, xylX, PA2217, araE, HVO_B0039, xylA, dopDH, lhpG, ACIAD0131, lad1, ladA, larA, YDR109C, FGGY, darK, rtlB, rbtK, xdh1, xdhA, Q59545, gutB, dalD, atlA, mtlD, xylB, XYLB, xkiA, dalK, atlB, mtlY

Identifier: PWY-5257
Pathway class: Alditol Degradation; Sugar Degradation
Sub-pathways: L-arabinose degradation I; D-arabinose degradation II; D-arabinose degradation I; D-arabinitol degradation I; xylitol degradation I; L-lyxose degradation; L-arabinose degradation II; L-arabinose degradation III; D-arabinose degradation III; D-xylose degradation III; D-xylose degradation IV; L-arabinose degradation IV; ribitol degradation I; D-xylose degradation I
Expected taxonomic range: Archaea; Fungi; Bacteria
Key reactions: D-ribulokinase; D-arabinose isomerase; ribitol dehydrogenase; xylitol dehydrogenase; L-lyxose isomerase; 2-dehydro-3-deoxy-L-arabinonate dehydratase; D-arabinose isomerase; 2-keto-3-deoxy-D-arabinonate dehydratase; 2-keto-3-deoxy-D-arabinonate dehydratase; D-xylose dehydrogenase (D-xylono-1,4-lactone-forming); 2-dehydro-3-deoxy-D-arabinonate aldolase; 2-dehydro-3-deoxy-L-arabinonate aldolase
